Reaction pattern (SMIRKS) and its reactant and product patterns
[H][#6:8](-[$([#1,*]):2])[S:3]([#8:6])(=[O:4])=[O:5]
[#6:8](-[$([#1,*]):2])=O.[#8:6][S:3]([#8:4])=[O:5]

Rule Alkylsulfonic acid derivative > Aldehyde + Sulfurous acid: [H][#6:8](-[$([#1,*]):2])[S:3]([#8:6])(=[O:4])=[O:5]>>[#6:8](-[$([#1,*]):2])=O.[#8:6][S:3]([#8:4])=[O:5]